Pathway figure: Conformational dynamics of the SRP and SR GTPases drive and regulate protein targeting
Paper: A tale of two GTPases in cotranslational protein targeting. Ishu Saraogi, et al. Protein Sci. 2011 Nov;20(11):1790-1795. PMC3267943, F2

Caption: Conformational dynamics of the SRP and SR GTPases drive and regulate protein targeting. All the steps are numbered to be consistent between parts (A) and (B). The SRP GTPase is in blue, the SR GTPase is in green. T and D denote GTP and GDP, respectively. (A) Conformational changes during the SRP-SR interaction and their allosteric regulation by biological cues. The catalytic loops are highlighted in red, and the GTP analogues are in spacefill. “⊥'” denotes the pausing effect from cargo. Top panel: the crystal structures of the free SRP and SR GTPases from T. aquaticus (1JPJ and 2Q9B, respectively). “G” and “N” denote the two subdomains in SRP and SR's GTPase module. Right panel: a molecular model of the early intermediate (2XKV). Bottom panel: Cocrystal structure of the T. aquaticus SRP-SR GTPase complex (1RJ9) in the closed/activated state. Left panel: Active site interactions mediated by the catalytic loops. The GMPPCP molecules from SRP and SR are in blue and green, respectively, active site Mg2+ are in magenta, nucleophilic waters (W) are in blue, and the side chains of catalytic residues are in red. (B) GTPase rearrangements provide multiple regulatory points during protein targeting, as described in the text. At each step, the cargo can be either retained in (black arrows) or rejected from (red arrows) the SRP pathway.
